EC 2.3.1.13, glycine N-acyltransferase (SABIO-RK enzyme)
Other names: acyl-CoA:glycine N-acyltransferase; glycine acyltransferase; glycine-N-acylase
Class: Transferases > Acyltransferases > Acyltransferases

Reactions measured:
- Glycine + Acyl-CoA <-> Coenzyme A + N-Acylglycine
- Glycine + Salicyl-CoA <-> Coenzyme A + N-Salicylglycine
- Glycine + 3-Methylbutanoyl-CoA <-> Coenzyme A + N-Isovalerylglycine
- Glycine + Octanoyl-CoA <-> Coenzyme A + N-Octanoylglycine
- Glycine + Oleoyl-CoA <-> Coenzyme A + N-Oleoyl glycine